# SIX3-LSD1-NuRD(MTA3) complex

Organism: Homo sapiens
Source: CORUM
Cell line: HeLa, MCF-7, and MDA-MB-231 cells
Purification: coimmunoprecipitation; chromatography technology; pull down
Reference: PMID 29463994

Subunits (9):
- HDAC1 (histone deacetylase 1): Histone deacetylase 1
- HDAC2 (histone deacetylase 2): Histone deacetylase 2
- KDM1A (lysine demethylase 1A): Lysine-specific histone demethylase 1A
- MBD2 (methyl-CpG binding domain protein 2): Methyl-CpG-binding domain protein 2
- MBD3 (methyl-CpG binding domain protein 3): Methyl-CpG-binding domain protein 3
- MTA3 (metastasis associated 1 family member 3): Metastasis-associated protein MTA3
- RBBP4 (RB binding protein 4, chromatin remodeling factor): Histone-binding protein RBBP4
- RBBP7 (RB binding protein 7, chromatin remodeling factor): Histone-binding protein RBBP7
- SIX3 (SIX homeobox 3): Homeobox protein SIX3

Functions: epithelial to mesenchymal transition; nucleus; regulation of DNA-templated transcription; smoothened signaling pathway; regulation of gene expression; Wnt signaling pathway
Disease: The SIX3-LSD1-NuRD(MTA3) complex inhibits carcinogenesis in breast cancer cells and suppresses metastasis in breast cancer. High SIX3 expression is correlated with improved prognosis. (PMID: 29463994)
